STAT4 (signal transducer and activator of transcription 4)
Homo sapiens, CollecTRI

Content: signed transcription factor to target gene interactions collected from curated and text-mined resources

Activated targets (12):
- IL12RB2 (interleukin 12 receptor subunit beta 2): GEREDB; PMID 19359411
- PRF1 (perforin 1): ExTRI, GEREDB, SIGNOR, TRRUST; PMID 12372421
- S100A4 (S100 calcium binding protein A4): ExTRI, SIGNOR, TRRUST; PMID 22740693
- IFNG (interferon gamma): CytReg, ExTRI, GEREDB, TRRUST; PMID 10097133, 11449378, 11801649, 12594853, 12759422, 12893768, 12902482, 14734615, 15251440, 15522880, 16301617, 16717115 and 11 more
- IL10 (interleukin 10): CytReg, ExTRI; PMID 20620946, 25073792
- TNF (tumor necrosis factor): ExTRI, GEREDB; PMID 14707106, 17339437, 18802110
- CD4 (CD4 molecule): ExTRI, GEREDB; PMID 15087447, 15637551, 15778369, 17306571, 17339437, 18606704, 19324016
- NOS2 (nitric oxide synthase 2): GEREDB; PMID 15459017
- IL21 (interleukin 21): CytReg, TFactS; PMID 15178704, 20620946
- CSF2 (colony stimulating factor 2): CytReg, GEREDB; PMID 18802110, 26123499
- MYC (MYC proto-oncogene, bHLH transcription factor): ExTRI, GEREDB, TRRUST; PMID 10702306
- CD8A (CD8 subunit alpha): GEREDB; PMID 17575072

Repressed targets (2):
- LTA (lymphotoxin alpha): CytReg; PMID 19710469
- SOCS3 (suppressor of cytokine signaling 3): TRRUST; PMID 14559241

Targets with no sign in the literature, counted as activated by default (18):
- AKT1 (AKT serine/threonine kinase 1): ExTRI; PMID 22740693
- CREBBP (CREB binding lysine acetyltransferase): ExTRI; PMID 14660657
- FATE1 (fetal and adult testis expressed 1): ExTRI; PMID 23772023
- FCGRT (Fc gamma receptor and transporter): ExTRI; PMID 14660657
- IFNA1 (interferon alpha 1): ExTRI; PMID 10037767
- IL12B (interleukin 12B): ExTRI; PMID 10037767, 12893768
- IL13 (interleukin 13): GEREDB; PMID 15728489
- IL17A (interleukin 17A): GEREDB; PMID 17404271
- IL2RA (interleukin 2 receptor subunit alpha): ExTRI, TRRUST; PMID 10068671, 14660657
- IRF1 (interferon regulatory factor 1): ExTRI, TRRUST; PMID 10037767, 10068671, 10358173
- IRF4 (interferon regulatory factor 4): ExTRI; PMID 14581002, 16272311
- NOX1 (NADPH oxidase 1): TRRUST; PMID 19834108
- NOX4 (NADPH oxidase 4): TRRUST; PMID 19834108
- PIK3R1 (phosphoinositide-3-kinase regulatory subunit 1): ExTRI; PMID 22740693
- PIM1 (Pim-1 proto-oncogene, serine/threonine kinase): TRRUST; PMID 10068671
- PRKCQ (protein kinase C theta): ExTRI; PMID 22586032
- STAT4 (signal transducer and activator of transcription 4): ExTRI; PMID 16301617, 18662589, 19710469, 22569826, 23772023
- TBX21 (T-box transcription factor 21): ExTRI, TRRUST; PMID 17575072, 19923468
